# HAUS augmin-like complex subunit 4
KEGG ortholog K16587
Symbol: HAUS4, AUG4

Functional classification
  KEGG Orthology (KO) > Brite Hierarchies > Protein families: genetic information processing > Chromosome and associated proteins
  Chromosome and associated proteins > Eukaryotic type > Centrosome formation proteins > Augmin complex

Genes in model organisms
  Homo sapiens (human): HAUS4
  Mus musculus (house mouse): Haus4
  Arabidopsis thaliana (thale cress): AUG4
  Rattus norvegicus (rat): Haus4
  Danio rerio (zebrafish): haus4
  Oryza sativa japonica (Japanese rice): 4328100

References
  Uehara R et al. The augmin complex plays a critical role in spindle microtubule generation for mitotic progression and cytokinesis in human cells. Proc Natl Acad Sci U S A 106:6998-7003 (2009) doi:10.1073/pnas.0901587106
  Hotta T et al. Characterization of the Arabidopsis augmin complex uncovers its critical function in the assembly of the acentrosomal spindle and phragmoplast microtubule arrays. Plant Cell 24:1494-509 (2012) doi:10.1105/tpc.112.096610
